Causal activity model. Organism: Danio rerio.

1. activity of smn1 [mutant phenotype: PMID 26051838]
   is causally upstream of or within step 2 (axonogenesis) [mutant phenotype: PMID 26051838]

2. axonogenesis
   occurs in: motor neuron [PMID 26051838]

Gene products: smn1

Model: ZDB-PUB-150609-9